probable transcriptional regulator (PA1413); also called yneJ

Organism: Pseudomonas aeruginosa PAO1
Location: Cytoplasmic
General function: regulation of transcription, DNA-templated
Specific function: sequence-specific DNA binding transcription factor activity

Gene Ontology:
Function: sequence-specific DNA binding transcription factor activity
Process: regulation of transcription, DNA-templated